MNXR200765: D-mannitol oxidase

Reaction: H2O2 (MNXM732620) + D-sorbopyranose (MNXM90966) = O2 (MNXM735438) + D-sorbitol (MNXM736685)
Mass and charge balanced.
Compounds:
- H2O2 (MNXM732620; chebi:16240), H2O2, charge 0, SMILES [H]OO[H]
- D-sorbopyranose (MNXM90966; chebi:48674), C6H12O6, charge 0, SMILES OCC1(O)OC[C@@H](O)[C@H](O)[C@H]1O
- O2 (MNXM735438; chebi:15379), O2, charge 0, SMILES O=O
- D-sorbitol (MNXM736685; chebi:17924), C6H14O6, charge 0, SMILES OC[C@@H](O)[C@@H](O)[C@H](O)[C@@H](O)CO
EC numbers: 1.1.3.40 (D-mannitol oxidase)

The same reaction in each source database:
- Rhea 59772: D-sorbitol + O2 = D-sorbopyranose + H2O2
